Pathway: L-lysine biosynthesis via DAP pathway
Organism: Escherichia coli O139:H28 (strain E24377A / ETEC)

Class: Amino-acid biosynthesis

Sub-pathway: (S)-tetrahydrodipicolinate from L-aspartate
Step 3 of 4: 4-hydroxy-tetrahydrodipicolinate synthase, gene dapA (EcE24377A_2760), UniProt A7ZPS4, EC 4.3.3.7
  L-aspartate 4-semialdehyde + pyruvate = (2S,4S)-4-hydroxy-2,3,4,5-tetrahydrodipicolinate + H2O + H(+) [RHEA:34171]
  Location: Cytoplasm
  Evidence for the pathway: by sequence model
Step 4 of 4: 4-hydroxy-tetrahydrodipicolinate reductase, gene dapB (EcE24377A_0031), UniProt A7ZHC0, EC 1.17.1.8
  (S)-2,3,4,5-tetrahydrodipicolinate + NAD(+) + H2O = (2S,4S)-4-hydroxy-2,3,4,5-tetrahydrodipicolinate + NADH + H(+) [RHEA:35323]
  (S)-2,3,4,5-tetrahydrodipicolinate + NADP(+) + H2O = (2S,4S)-4-hydroxy-2,3,4,5-tetrahydrodipicolinate + NADPH + H(+) [RHEA:35331]
  Location: Cytoplasm
  Evidence for the pathway: by sequence model

Sub-pathway: LL-2,6-diaminopimelate from (S)-tetrahydrodipicolinate (succinylase route)
Step 1 of 3: 2,3,4,5-tetrahydropyridine-2,6-dicarboxylate N-succinyltransferase, gene dapD (EcE24377A_0169), UniProt A7ZHQ6, EC 2.3.1.117
  (S)-2,3,4,5-tetrahydrodipicolinate + succinyl-CoA + H2O = (S)-2-succinylamino-6-oxoheptanedioate + CoA [RHEA:17325]
  Location: Cytoplasm
  Evidence for the pathway: by sequence model
Step 3 of 3: Succinyl-diaminopimelate desuccinylase, gene dapE (EcE24377A_2751), UniProt A7ZPR5, EC 3.5.1.18
  N-succinyl-(2S,6S)-2,6-diaminopimelate + H2O = (2S,6S)-2,6-diaminopimelate + succinate [RHEA:22608]
  Cofactors: Zn(2+), Co(2+)
  Evidence for the pathway: by sequence model

Sub-pathway: DL-2,6-diaminopimelate from LL-2,6-diaminopimelate
Step 1 of 1: Diaminopimelate epimerase, gene dapF (EcE24377A_4328), UniProt A7ZU14, EC 5.1.1.7
  (2S,6S)-2,6-diaminopimelate = meso-2,6-diaminopimelate [RHEA:15393]
  Location: Cytoplasm
  Function: Catalyzes the stereoinversion of LL-2,6-diaminopimelate (L,L-DAP) to meso-diaminopimelate (meso-DAP), a precursor of L-lysine and an essential component of the bacterial peptidoglycan.
  Evidence for the pathway: by sequence model
